Caspase-11 upregulation occurs as a result of PAMP and/or cytokine signaling and can be amplified by complement signaling
Regulation, Activation and Function of Caspase-11 during Health and Disease. Aidan Agnew, et al. Int J Mol Sci. 2021 Feb;22(4):1506. PMC7913190, F2

Caspase-11 upregulation occurs as a result of PAMP and/or cytokine signaling and can be amplified by complement signaling. TLR signaling—Exogenous PAMPs, such as LPS, that signal through TLRs result in MYD88-dependant activation of NF-κB. Endocytosed LPS-TLR4 signals through the TRIF adaptor protein, resulting in the activation of IRF3 and IRF7 and activation of type I IFNs, which are responsible for caspase-11 upregulation downstream of LPS. IL-1β signaling—IL-1β signals through the IL-1 receptor complex, which results in MYD88-dependant NF-κB activation and Type I IFN signaling. IL-1β-mediated upregulation of caspase-11 is dependent on type I IFN-signaling. Type I IFN signaling—IFNα/β, which is also generated following LPS and IL-1β stimulation, signals through IFNAR. This results in phosphorylation of STAT1/STAT2 and formation of the ISGF3 transcriptional complex, which significantly upregulates caspase-11. Caspase-11 upregulation via Type I IFNs, LPS, or IL-1β is significantly impaired in Ifnar−/− BMDM, highlighting the importance of IFNAR signaling for caspase-11 expression. Type II IFN signaling—IFNγ signals through the IFNGR, resulting in the formation of a phospho-STAT1 dimer, which is capable of directly upregulating genes, such as caspase-11, which have IFN-stimulatory-gene (ISG) promoter sequences. Complement pathway—the complement protein cleavage product, C3a, is modified to C3a-desArg by the carboxypeptdidase Cpb1, which is associated with the C3a receptor (C3aR). The modified cleavage product then signals through C3aR, resulting in downstream activation of the MAPK pathway. This pathway acts to amplify p38 activation downstream of TLR4 and IFNAR signaling, boosting caspase-11 expression.

Possible Homo sapiens genes, matched automatically to the figure's text: C3, IFNG, IFNAR2, CPB1, JAK2, TYK2, MYD88, MAL, JAK1, IRAK1, IRAK4, TRAF6, STAT2, STAT1, TBK1, IRF9, IRF3, IRF7, TNF, NLRP3
